Proposed mechanism of miR-125a-5p function in HCC
miR-125a-5p inhibits tumorigenesis in hepatocellular carcinoma. Xin Xu, et al. Aging (Albany NY). 2019 Sep 30;11(18):7639-7662. PMC6781988, F8

Proposed mechanism of miR-125a-5p function in HCC. miR-125a-5p inhibits HCC cell proliferation and induces cell apoptosis by directly targeting PTPN1 and MAP3K11 via the MAPK signaling pathway.

Possible Homo sapiens genes, matched automatically to the figure's text: PTPN1, MAP3K11, BAX
